Enzyme: CaMK2D
Species: Oryctolagus cuniculus
Database: iPTMnet
Note: the organism is that of the substrates

Substrates (phosphorylation sites) (1):
- RYR2 (ryanodine receptor 2): S2809 (UniProt); PMID 1645727
